CCNH (Homo sapiens): relations recorded in INOH
These relations were computed from reaction records, so a cited paper may support only one of the underlying steps. Where INOH names a whole class, such as kinases, every member is listed, tested or not.

CCNH changes the state of AKT1 [PMID 13678960, 15996891, 16303314]; AKT2 [PMID 13678960, 15996891, 16303314]; AKT3 [PMID 13678960, 15996891, 16303314].
CCNH controls phosphorylation of AKT1 [PMID 15996891, 16303314]; AKT2 [PMID 15996891, 16303314]; AKT3 [PMID 15996891, 16303314].